glycine(out) + chloride(out) + 3 Na(+)(out) = glycine(in) + chloride(in) + 3 Na(+)(in)
Rhea reaction RHEA:70695

Left side:
- glycine [glycine zwitterion] (outside): CHEBI:57305; formula C2H5NO2, charge 0; SMILES [NH3+]CC(=O)[O-]
- chloride (outside): CHEBI:17996; formula Cl, charge -1; SMILES [Cl-]
- 3 x Na(+) [sodium(1+)] (outside): CHEBI:29101; formula Na, charge 1; SMILES [Na+]
Right side:
- glycine [glycine zwitterion] (inside): CHEBI:57305; formula C2H5NO2, charge 0; SMILES [NH3+]CC(=O)[O-]
- chloride (inside): CHEBI:17996; formula Cl, charge -1; SMILES [Cl-]
- 3 x Na(+) [sodium(1+)] (inside): CHEBI:29101; formula Na, charge 1; SMILES [Na+]
Reaction SMILES (left to right): [NH3+]CC(=O)[O-].[Cl-].[Na+].[Na+].[Na+]>>[NH3+]CC(=O)[O-].[Cl-].[Na+].[Na+].[Na+]
Status: approved, transport across a membrane, chemically balanced.

Enzymes curated in Swiss-Prot (4 proteins, 4 organisms):
- Homo sapiens (Human): SLC6A5, Sodium- and chloride-dependent glycine transporter 2 (Q9Y345; experimental; PMID:10381548, PMID:10606742, PMID:16751771, PMID:31370103, PMID:9845349)
- Rattus norvegicus (Rat): Slc6a5, Sodium- and chloride-dependent glycine transporter 2 (P58295; experimental; PMID:8226790)
- Mus musculus (Mouse): Slc6a5, Sodium- and chloride-dependent glycine transporter 2 (Q761V0; by similarity)
- Xenopus laevis (African clawed frog): slc6a5, Sodium- and chloride-dependent glycine transporter 2 (A7Y2X0; by similarity)

Literature: PMID:10719892
